Organism: Escherichia coli (strain ATCC 8739 / DSM 1576 / NBRC 3972 / NCIMB 8545 / WDCM 00012 / Crooks)

Member: Anaerobic nitric oxide reductase transcription regulator NorR, gene norR (EcolC_1003), UniProt B1IUX0
  Function: Required for the expression of anaerobic nitric oxide (NO) reductase, acts as a transcriptional activator for at least the norVW operon. Activation also requires sigma-54.
  Evidence for the pathway: by sequence model
Member: Anaerobic nitric oxide reductase flavorubredoxin, gene norV (EcolC_1002), UniProt B1IUW9
  Cofactors: Fe cation, FMN
  Location: Cytoplasm
  Function: Anaerobic nitric oxide reductase; uses NADH to detoxify nitric oxide (NO), protecting several 4Fe-4S NO-sensitive enzymes. Has at least 2 reductase partners, only one of which (NorW, flavorubredoxin reductase) has been identified. NO probably binds to the di-iron center; electrons enter from the NorW at rubredoxin and are transferred sequentially to the FMN center and the di-iron center. Also able to function as an aerobic oxygen reductase.
  Evidence for the pathway: by sequence model
Member: Nitric oxide reductase FlRd-NAD(+) reductase, gene norW (EcolC_1001), UniProt B1IUW8, EC 1.18.1.-
  2 reduced [nitric oxide reductase rubredoxin domain] + NAD(+) + H(+) = 2 oxidized [nitric oxide reductase rubredoxin domain] + NADH [RHEA:42960]
  Cofactors: FAD
  Location: Cytoplasm
  Function: One of at least two accessory proteins for anaerobic nitric oxide (NO) reductase. Reduces the rubredoxin moiety of NO reductase.
  Evidence for the pathway: by sequence model

Pathway: nitric oxide reduction (nitrogen metabolism) in Escherichia coli (strain ATCC 8739 / DSM 1576 / NBRC 3972 / NCIMB 8545 / WDCM 00012 / Crooks).
